S-phase-specific E2F-p107 complex
Mus musculus, CORUM

The formation of E2F-p107 complexes during prenatal liver development in mice is dependent on C/EBPa. Since the authors did not specify cyclin A, we used isoform cyclin-A1 .

Functions: mitotic S phase; liver development
Purification: coimmunoprecipitation
Reference: PMID 10082561

Subunits (5):
- E2f4 (E2F transcription factor 4): Transcription factor E2F4
- Rbl1 (RB transcriptional corepressor like 1): Retinoblastoma-like protein 1
- Cdk2 (cyclin dependent kinase 2): Cyclin-dependent kinase 2
- Ccna1 (cyclin A1): Cyclin-A1
- Tfdp1 (transcription factor Dp 1): Transcription factor Dp-1
